Menaquinone biosynthesis in Drosophila melanogaster (Fruit fly)

Class: Quinol/quinone metabolism

Member: UbiA prenyltransferase domain-containing protein 1 homolog, gene heix, UniProt Q9V3R8, EC 2.5.1.-
  Location: Mitochondrion membrane; Multi-pass membrane protein
  Function: Prenyltransferase that mediates the formation of menaquinone-4 (MK-4), a vitamin K2 isoform, thereby acting as a mitochondrial electron carrier. Mediates the conversion of phylloquinone (PK) into MK-4, probably by cleaving the side chain of phylloquinone (PK) to release 2-methyl-1,4-naphthoquinone (menadione; K3) and then prenylating it with geranylgeranyl pyrophosphate (GGPP) to form MK-4. MK-4 acts as a membrane electron carrier downstream of a electron transport chain complex, improving mitochondrial oxygen consumption.
